Organism: Homo sapiens

Regulation collected from pathway and interaction resources:
MYC (Myc proto-oncogene protein) activates [this gene product] [SPIKE; PMID 17093053]

Intercellular roles and location: intracellular

Target: MRPL2
Identifier: Q5T653
Protein name: Large ribosomal subunit protein uL2m